Sodium selenite pentahydrate (cpd30669) in ModelSEED biochemistry

Synonyms: Na2SeO3-5H2O

MetaCyc CPD-24840

Formed in:
- Sodium selenite pentahydrate [inside] <=> Sodium selenite pentahydrate [outside] (rxn39228)